One subsystem of Recon3D, a genome-scale metabolic model of Homo sapiens, version 3.01: 316 reactions and 164 genes (part 3 of 4).

175. Formation of 1-Eicosatetraenoylglycerophosphocholine (Delta 8, 11, 14, 17), Sn1-Lpc (20:4) by Phospholipase A2, EC 3.1.1.4
   H2O + Phosphatidylcholine -> H+ + R Total 2 Position + 1-Eicosatetraenoylglycerophosphocholine (Delta 8, 11, 14, 17), Sn1-Lpc (20:4)  (cytosol)
   Genes: PLA2G6 or PLA2G2A or PLA2G6 or PLA2G3 or PLA2G4A or PLA2G12A or PLA2G5 or PLA2G2F or PLA2G4B or PLA2G4E
   Evidence: PMID 19570538, 18220755
   Note: Lysophopshatidyl-choline (LPC) is derived from polar surface phosphatidylcholine (PC) of lipoproteins or from cell membrane-derived PC as a result of phospholipase A2 (PLA2) [8,9]. There is also a phospholipase A1 (PLA1), which is able to cleave the sn-1 ester bond [10]. Appreciable amounts of LPC are either formed in plasma by endothelial lipase [10] or by lecithin-cholesterol acyltransferase (LCAT) secreted from the liver to catalyse the transfer of fatty acids, preferentially linoleate which is in sn-2 position of phosphatidylcholine, to free cholesterol in plasma for the formation of chole

176. Formation of 1-Eicosapentenoylglycerophosphocholine (Delta 5, 8, 11, 14, 17), Sn1-Lpc (20:5) by Phospholipase A2, EC 3.1.1.4
   H2O + Phosphatidylcholine -> H+ + R Total 2 Position + 1-Eicosapentenoylglycerophosphocholine (Delta 5, 8, 11, 14, 17), Sn1-Lpc (20:5)  (cytosol)
   Genes: PLA2G6 or PLA2G2A or PLA2G6 or PLA2G3 or PLA2G4A or PLA2G12A or PLA2G5 or PLA2G2F or PLA2G4B or PLA2G4E
   Evidence: PMID 19570538, 18220755
   Note: Lysophopshatidyl-choline (LPC) is derived from polar surface phosphatidylcholine (PC) of lipoproteins or from cell membrane-derived PC as a result of phospholipase A2 (PLA2) [8,9]. There is also a phospholipase A1 (PLA1), which is able to cleave the sn-1 ester bond [10]. Appreciable amounts of LPC are either formed in plasma by endothelial lipase [10] or by lecithin-cholesterol acyltransferase (LCAT) secreted from the liver to catalyse the transfer of fatty acids, preferentially linoleate which is in sn-2 position of phosphatidylcholine, to free cholesterol in plasma for the formation of chole

177. Formation of 1-Docosatetraenoylglycerophosphocholine (Delta 7, 10, 13, 16), Sn1-Lpc (22:4) by Phospholipase A2, EC 3.1.1.4
   H2O + Phosphatidylcholine -> H+ + R Total 2 Position + 1-Docosatetraenoylglycerophosphocholine (Delta 7, 10, 13, 16), Sn1-Lpc (22:4)  (cytosol)
   Genes: PLA2G6 or PLA2G2A or PLA2G6 or PLA2G3 or PLA2G4A or PLA2G12A or PLA2G5 or PLA2G2F or PLA2G4B or PLA2G4E
   Evidence: PMID 19570538, 18220755
   Note: Lysophopshatidyl-choline (LPC) is derived from polar surface phosphatidylcholine (PC) of lipoproteins or from cell membrane-derived PC as a result of phospholipase A2 (PLA2) [8,9]. There is also a phospholipase A1 (PLA1), which is able to cleave the sn-1 ester bond [10]. Appreciable amounts of LPC are either formed in plasma by endothelial lipase [10] or by lecithin-cholesterol acyltransferase (LCAT) secreted from the liver to catalyse the transfer of fatty acids, preferentially linoleate which is in sn-2 position of phosphatidylcholine, to free cholesterol in plasma for the formation of chole

178. Formation of 1-Docosapentenoylglycerophosphocholine (Delta 7, 10, 13, 16, 19), Sn1-Lpc (22:5)-W3 by Phospholipase A2, EC 3.1.1.4
   H2O + Phosphatidylcholine -> H+ + R Total 2 Position + 1-Docosapentenoylglycerophosphocholine (Delta 7, 10, 13, 16, 19), Sn1-Lpc (22:5)-W3  (cytosol)
   Genes: PLA2G6 or PLA2G2A or PLA2G6 or PLA2G3 or PLA2G4A or PLA2G12A or PLA2G5 or PLA2G2F or PLA2G4B or PLA2G4E
   Evidence: PMID 19570538, 18220755
   Note: Lysophopshatidyl-choline (LPC) is derived from polar surface phosphatidylcholine (PC) of lipoproteins or from cell membrane-derived PC as a result of phospholipase A2 (PLA2) [8,9]. There is also a phospholipase A1 (PLA1), which is able to cleave the sn-1 ester bond [10]. Appreciable amounts of LPC are either formed in plasma by endothelial lipase [10] or by lecithin-cholesterol acyltransferase (LCAT) secreted from the liver to catalyse the transfer of fatty acids, preferentially linoleate which is in sn-2 position of phosphatidylcholine, to free cholesterol in plasma for the formation of chole

179. Formation of 1-Docosapentenoylglycerophosphocholine (Delta 4, 7, 10, 13, 16), Sn1-Lpc (22:5)-W6 by Phospholipase A2, EC 3.1.1.4
   H2O + Phosphatidylcholine -> H+ + R Total 2 Position + 1-Docosapentenoylglycerophosphocholine (Delta 4, 7, 10, 13, 16), Sn1-Lpc (22:5)-W6  (cytosol)
   Genes: PLA2G6 or PLA2G2A or PLA2G6 or PLA2G3 or PLA2G4A or PLA2G12A or PLA2G5 or PLA2G2F or PLA2G4B or PLA2G4E
   Evidence: PMID 19570538, 18220755
   Note: Lysophopshatidyl-choline (LPC) is derived from polar surface phosphatidylcholine (PC) of lipoproteins or from cell membrane-derived PC as a result of phospholipase A2 (PLA2) [8,9]. There is also a phospholipase A1 (PLA1), which is able to cleave the sn-1 ester bond [10]. Appreciable amounts of LPC are either formed in plasma by endothelial lipase [10] or by lecithin-cholesterol acyltransferase (LCAT) secreted from the liver to catalyse the transfer of fatty acids, preferentially linoleate which is in sn-2 position of phosphatidylcholine, to free cholesterol in plasma for the formation of chole

180. Formation of 1-Docosahexenoylglycerophosphocholine (Delta 4, 7, 10, 13, 16, 19), Sn1-Lpc (22:6) by Phospholipase A2, EC 3.1.1.4
   H2O + Phosphatidylcholine -> H+ + R Total 2 Position + 1-Docosahexenoylglycerophosphocholine (Delta 4, 7, 10, 13, 16, 19), Sn1-Lpc (22:6)  (cytosol)
   Genes: PLA2G6 or PLA2G2A or PLA2G6 or PLA2G3 or PLA2G4A or PLA2G12A or PLA2G5 or PLA2G2F or PLA2G4B or PLA2G4E
   Evidence: PMID 19570538, 18220755
   Note: Lysophopshatidyl-choline (LPC) is derived from polar surface phosphatidylcholine (PC) of lipoproteins or from cell membrane-derived PC as a result of phospholipase A2 (PLA2) [8,9]. There is also a phospholipase A1 (PLA1), which is able to cleave the sn-1 ester bond [10]. Appreciable amounts of LPC are either formed in plasma by endothelial lipase [10] or by lecithin-cholesterol acyltransferase (LCAT) secreted from the liver to catalyse the transfer of fatty acids, preferentially linoleate which is in sn-2 position of phosphatidylcholine, to free cholesterol in plasma for the formation of chole

181. Formation of 1-Dihomo-Linolenoylglycerophosphocholine (20:3, Delta 8, 11, 14), Lysopc A C20:3 by Phospholipase A2, EC 3.1.1.4
   H2O + Phosphatidylcholine -> H+ + R Total 2 Position + 1-Dihomo-Linolenoylglycerophosphocholine (20:3, Delta 8, 11, 14), Lysopc A C20:3  (cytosol)
   Genes: PLA2G6 or PLA2G2A or PLA2G6 or PLA2G3 or PLA2G4A or PLA2G12A or PLA2G5 or PLA2G2F or PLA2G4B or PLA2G4E
   Evidence: PMID 19570538, 18220755
   Note: Lysophopshatidyl-choline (LPC) is derived from polar surface phosphatidylcholine (PC) of lipoproteins or from cell membrane-derived PC as a result of phospholipase A2 (PLA2) [8,9]. There is also a phospholipase A1 (PLA1), which is able to cleave the sn-1 ester bond [10]. Appreciable amounts of LPC are either formed in plasma by endothelial lipase [10] or by lecithin-cholesterol acyltransferase (LCAT) secreted from the liver to catalyse the transfer of fatty acids, preferentially linoleate which is in sn-2 position of phosphatidylcholine, to free cholesterol in plasma for the formation of chole

182. Formation of 1-Lignocericylglycerophosphocholine (24:0), Lysopc A C24 by Phospholipase A2, EC 3.1.1.4
   H2O + Phosphatidylcholine -> H+ + R Total 2 Position + 1-Lignocericylglycerophosphocholine (24:0), Lysopc A C24  (cytosol)
   Genes: PLA2G6 or PLA2G2A or PLA2G6 or PLA2G3 or PLA2G4A or PLA2G12A or PLA2G5 or PLA2G2F or PLA2G4B or PLA2G4E
   Evidence: PMID 19570538, 18220755
   Note: Lysophopshatidyl-choline (LPC) is derived from polar surface phosphatidylcholine (PC) of lipoproteins or from cell membrane-derived PC as a result of phospholipase A2 (PLA2) [8,9]. There is also a phospholipase A1 (PLA1), which is able to cleave the sn-1 ester bond [10]. Appreciable amounts of LPC are either formed in plasma by endothelial lipase [10] or by lecithin-cholesterol acyltransferase (LCAT) secreted from the liver to catalyse the transfer of fatty acids, preferentially linoleate which is in sn-2 position of phosphatidylcholine, to free cholesterol in plasma for the formation of chole

183. Formation of Lysopc A C26:1 (Delta 5) by Phospholipase A2, EC 3.1.1.4
   H2O + Phosphatidylcholine -> H+ + R Total 2 Position + Lysopc A C26:1 (Delta 5)  (cytosol)
   Genes: PLA2G6 or PLA2G2A or PLA2G6 or PLA2G3 or PLA2G4A or PLA2G12A or PLA2G5 or PLA2G2F or PLA2G4B or PLA2G4E
   Evidence: PMID 19570538, 18220755
   Note: Lysophopshatidyl-choline (LPC) is derived from polar surface phosphatidylcholine (PC) of lipoproteins or from cell membrane-derived PC as a result of phospholipase A2 (PLA2) [8,9]. There is also a phospholipase A1 (PLA1), which is able to cleave the sn-1 ester bond [10]. Appreciable amounts of LPC are either formed in plasma by endothelial lipase [10] or by lecithin-cholesterol acyltransferase (LCAT) secreted from the liver to catalyse the transfer of fatty acids, preferentially linoleate which is in sn-2 position of phosphatidylcholine, to free cholesterol in plasma for the formation of chole

184. Formation of Lysopc A C28:1 (Delta 5) by Phospholipase A2, EC 3.1.1.4
   H2O + Phosphatidylcholine -> H+ + R Total 2 Position + Lysopc A C28:1 (Delta 5)  (cytosol)
   Genes: PLA2G6 or PLA2G2A or PLA2G6 or PLA2G3 or PLA2G4A or PLA2G12A or PLA2G5 or PLA2G2F or PLA2G4B or PLA2G4E
   Evidence: PMID 19570538, 18220755
   Note: Lysophopshatidyl-choline (LPC) is derived from polar surface phosphatidylcholine (PC) of lipoproteins or from cell membrane-derived PC as a result of phospholipase A2 (PLA2) [8,9]. There is also a phospholipase A1 (PLA1), which is able to cleave the sn-1 ester bond [10]. Appreciable amounts of LPC are either formed in plasma by endothelial lipase [10] or by lecithin-cholesterol acyltransferase (LCAT) secreted from the liver to catalyse the transfer of fatty acids, preferentially linoleate which is in sn-2 position of phosphatidylcholine, to free cholesterol in plasma for the formation of chole

185. Formation of Lysopc A C28:0 by Phospholipase A2, EC 3.1.1.4
   H2O + Phosphatidylcholine -> H+ + R Total 2 Position + Lysopc A C28:0  (cytosol)
   Genes: PLA2G6 or PLA2G2A or PLA2G6 or PLA2G3 or PLA2G4A or PLA2G12A or PLA2G5 or PLA2G2F or PLA2G4B or PLA2G4E
   Evidence: PMID 19570538, 18220755
   Note: Lysophopshatidyl-choline (LPC) is derived from polar surface phosphatidylcholine (PC) of lipoproteins or from cell membrane-derived PC as a result of phospholipase A2 (PLA2) [8,9]. There is also a phospholipase A1 (PLA1), which is able to cleave the sn-1 ester bond [10]. Appreciable amounts of LPC are either formed in plasma by endothelial lipase [10] or by lecithin-cholesterol acyltransferase (LCAT) secreted from the liver to catalyse the transfer of fatty acids, preferentially linoleate which is in sn-2 position of phosphatidylcholine, to free cholesterol in plasma for the formation of chole

186. Formation of 1-Docosahexaenoylglycerophosphocholine by Phospholipase A2, EC 3.1.1.4
   H2O + Phosphatidylcholine -> H+ + R Total 2 Position + 1-Docosahexaenoylglycerophosphocholine  (cytosol)
   Genes: PLA2G6 or PLA2G2A or PLA2G6 or PLA2G3 or PLA2G4A or PLA2G12A or PLA2G5 or PLA2G2F or PLA2G4B or PLA2G4E
   Evidence: PMID 19570538, 18220755
   Note: Lysophopshatidyl-choline (LPC) is derived from polar surface phosphatidylcholine (PC) of lipoproteins or from cell membrane-derived PC as a result of phospholipase A2 (PLA2) [8,9]. There is also a phospholipase A1 (PLA1), which is able to cleave the sn-1 ester bond [10]. Appreciable amounts of LPC are either formed in plasma by endothelial lipase [10] or by lecithin-cholesterol acyltransferase (LCAT) secreted from the liver to catalyse the transfer of fatty acids, preferentially linoleate which is in sn-2 position of phosphatidylcholine, to free cholesterol in plasma for the formation of chole

187. Formation of 1-Eicosadienoylglycerophosphocholine (Delta 11, 14) by Phospholipase A2, EC 3.1.1.4
   H2O + Phosphatidylcholine -> H+ + R Total 2 Position + 1-Eicosadienoylglycerophosphocholine (Delta 11,14)  (cytosol)
   Genes: PLA2G6 or PLA2G2A or PLA2G6 or PLA2G3 or PLA2G4A or PLA2G12A or PLA2G5 or PLA2G2F or PLA2G4B or PLA2G4E
   Evidence: PMID 19570538, 18220755
   Note: Lysophopshatidyl-choline (LPC) is derived from polar surface phosphatidylcholine (PC) of lipoproteins or from cell membrane-derived PC as a result of phospholipase A2 (PLA2) [8,9]. There is also a phospholipase A1 (PLA1), which is able to cleave the sn-1 ester bond [10]. Appreciable amounts of LPC are either formed in plasma by endothelial lipase [10] or by lecithin-cholesterol acyltransferase (LCAT) secreted from the liver to catalyse the transfer of fatty acids, preferentially linoleate which is in sn-2 position of phosphatidylcholine, to free cholesterol in plasma for the formation of chole

188. Formation of 1-Eicosatrienoylglycerophosphocholine (Delta 11, 14, 17) by Phospholipase A2, EC 3.1.1.4
   H2O + Phosphatidylcholine -> H+ + R Total 2 Position + 1-Eicosatrienoylglycerophosphocholine (Delta 11, 14, 17)  (cytosol)
   Genes: PLA2G6 or PLA2G2A or PLA2G6 or PLA2G3 or PLA2G4A or PLA2G12A or PLA2G5 or PLA2G2F or PLA2G4B or PLA2G4E
   Evidence: PMID 19570538, 18220755
   Note: Lysophopshatidyl-choline (LPC) is derived from polar surface phosphatidylcholine (PC) of lipoproteins or from cell membrane-derived PC as a result of phospholipase A2 (PLA2) [8,9]. There is also a phospholipase A1 (PLA1), which is able to cleave the sn-1 ester bond [10]. Appreciable amounts of LPC are either formed in plasma by endothelial lipase [10] or by lecithin-cholesterol acyltransferase (LCAT) secreted from the liver to catalyse the transfer of fatty acids, preferentially linoleate which is in sn-2 position of phosphatidylcholine, to free cholesterol in plasma for the formation of chole

189. Formation of 1-Heptadecanoylglycerophosphocholine by Phospholipase A2, EC 3.1.1.4
   H2O + Phosphatidylcholine -> H+ + R Total 2 Position + 1-Heptadecanoylglycerophosphocholine  (cytosol)
   Genes: PLA2G6 or PLA2G2A or PLA2G6 or PLA2G3 or PLA2G4A or PLA2G12A or PLA2G5 or PLA2G2F or PLA2G4B or PLA2G4E
   Evidence: PMID 19570538, 18220755
   Note: Lysophopshatidyl-choline (LPC) is derived from polar surface phosphatidylcholine (PC) of lipoproteins or from cell membrane-derived PC as a result of phospholipase A2 (PLA2) [8,9]. There is also a phospholipase A1 (PLA1), which is able to cleave the sn-1 ester bond [10]. Appreciable amounts of LPC are either formed in plasma by endothelial lipase [10] or by lecithin-cholesterol acyltransferase (LCAT) secreted from the liver to catalyse the transfer of fatty acids, preferentially linoleate which is in sn-2 position of phosphatidylcholine, to free cholesterol in plasma for the formation of chole

190. Formation of 1-Linoleoylglycerophosphocholine (Delta 9, 12) by Phospholipase A2, EC 3.1.1.4
   H2O + Phosphatidylcholine -> H+ + R Total 2 Position + 1-Linoleoylglycerophosphocholine (Delta 9,12)  (cytosol)
   Genes: PLA2G6 or PLA2G2A or PLA2G6 or PLA2G3 or PLA2G4A or PLA2G12A or PLA2G5 or PLA2G2F or PLA2G4B or PLA2G4E
   Evidence: PMID 19570538, 18220755
   Note: Lysophopshatidyl-choline (LPC) is derived from polar surface phosphatidylcholine (PC) of lipoproteins or from cell membrane-derived PC as a result of phospholipase A2 (PLA2) [8,9]. There is also a phospholipase A1 (PLA1), which is able to cleave the sn-1 ester bond [10]. Appreciable amounts of LPC are either formed in plasma by endothelial lipase [10] or by lecithin-cholesterol acyltransferase (LCAT) secreted from the liver to catalyse the transfer of fatty acids, preferentially linoleate which is in sn-2 position of phosphatidylcholine, to free cholesterol in plasma for the formation of chole

191. Formation of VLDL
   2 Phosphatidylcholine + 2 Cholesterol + 5 Triglyceride + 0.2 ApoB100 + 0.2 ApoC1 + 0.2 ApoC2 + 0.2 ApoC3 -> Very Low Density Lipoprotein  (cytosol)

192. Secretion of VLDL
   Very Low Density Lipoprotein [cytosol] -> Very Low Density Lipoprotein [extracellular space]

193. Degradation of VLDL
   5 H2O + Very Low Density Lipoprotein -> 2 Cholesterol + 2 Phosphatidylcholine + 5 R Total + 5 R Total 2 Position + 5 R Total 3 Position + 5 Glycerol + 0.2 ApoB100 + 0.2 ApoC1 + 0.2 ApoC2 + 0.2 ApoC3  (extracellular space)

194. Formation of IDL
   4 Cholesterol + 4 Triglyceride + 0.5 ApoB100 + 0.5 ApoE -> Intermediate Density Lipoprotein  (extracellular space)

195. Degradation of IDL
   4 H2O + Intermediate Density Lipoprotein -> 4 Cholesterol + 4 R Total + 4 R Total 2 Position + 4 R Total 3 Position + 4 Glycerol + 0.5 ApoB100 + 0.5 ApoE  (extracellular space)

196. Formation of LDL
   5 Cholesterol + 2 Phosphatidylcholine + Triglyceride + 2 ApoB100 -> Low Density Lipoprotein  (extracellular space)

197. Degradation of LDL
   H2O + Low Density Lipoprotein -> 5 Cholesterol + 2 Phosphatidylcholine + R Total + R Total 2 Position + R Total 3 Position + Glycerol + 2 ApoB100  (extracellular space)

198. Formation of HDL
   2 Cholesterol + 2 Phosphatidylcholine + Triglyceride + Apoa1 + ApoC1 + ApoC2 + ApoC3 + ApoE -> High Density Lipoprotein  (extracellular space)

199. Degradation of HDL
   H2O + High Density Lipoprotein -> 2 Cholesterol + 2 Phosphatidylcholine + R Total + R Total 2 Position + R Total 3 Position + Glycerol + Apoa1 + ApoC1 + ApoC2 + ApoC3 + ApoE  (extracellular space)

200. Phospholipase A2, EC 3.1.1.4
   H2O + Phosphatidylcholine -> H+ + 1-Acyl-Sn-Glycero-3-Phosphocholine + R Total 2 Position  (extracellular space)
   Genes: PLA2G5 or PLA2G1B or PLA2G12A or PLA2G2F or PLA2G2D or PLA2G2A or PLA2G10 or PLA2G2E
   Evidence: PMID 10455175, 10681567, 11031251, 11112443, 8300559, 9188469, 9272153, 9886417
   Note: phosphatidyl choline degradation NJ

201. Phospholipase D, EC 3.1.4.4
   H2O + Phosphatidylcholine -> H+ + Choline + Phosphatidate-Ld-Pc-Pool  (cytosol)
   Genes: PLD1 or PLD3 or PLD2 or PLD4 or PLD6
   Evidence: PMID 10425394, 10818442, 1869526

202. Phosphatidate Phosphatase, EC 3.1.3.4
   H2O + Phosphatidate-Ld-Pc-Pool -> Orthophosphate + 1,2-Diacylglycerol-Ld-Pc-Pool  (cytosol)
   Genes: PLPP1 or LPIN2 or PLPPR2 or PLPPR4 or PLPPR3 or LPIN3 or LPIN1 or PLPP2 or PLPP5 or PLPP3 or PLPP4
   Evidence: PMID 8403799, 9370313

203. Diacylglycerol Cholinephosphotransferase, EC 2.7.8.2
   Cytidine-5'-Diphosphatecholine + 1,2-Diacylglycerol-Ld-Pc-Pool -> H+ + Cytidine 5'-Monophosphate + Phosphatidylcholine  (cytosol)
   Genes: CHPT1 or CEPT1
   Evidence: PMID 3029085, 6295501

204. Phospholipase A2, EC 3.1.1.4
   H2O + Phosphatidylcholine -> 1-Acyl-Sn-Glycero-3-Phosphocholine + Fatty-Acid-Ld-Pc-Pool  (cytosol)
   Genes: PLA2G10 or PLA2G3 or PLA2G4C or PLA2G4A or PLA2G2D or PLA2G12A or PLA2G5 or PLA2G12B or PLA2G2F or PLA2G4D or PLB1 or PLA2G4F or JMJD7-PLA2G4B or PLA2G1B or PLAAT3 or PLA2G6 or PLA2G2C or PLA2G4E or PLA2G2A or PLA2G2E or PLA2G4B
   Evidence: PMID 11275266, 14744027, 7356635

205. Lysophospholipase, EC 3.1.1.5
   H2O + 1-Acyl-Sn-Glycero-3-Phosphocholine -> Glycerophosphocholine + Fatty-Acid-Ld-Pc-Pool  (cytosol)
   Genes: LYPLA2 or PNPLA6 or PLA2G15 or LGALS13 or CLC or PLA2G4A or LYPLA1 or PNPLA7 or PNPLA8 or PLB1 or ASPG or CLCF1

206. Phosphatidylcholine:Sterol O-Acyltransferase, EC 2.3.1.43
   Phosphatidylcholine + Cholesterol -> 1-Acyl-Sn-Glycero-3-Phosphocholine + Cholesterol Ester  (cytosol)
   Genes: LCAT
   Evidence: PMID 4335615, 4340992, 9829992
   KEGG R02114

207. Triacylglycerol Lipase, EC 3.1.1.3
   H2O + 1,2-Diacylglycerol-Ld-Pc-Pool -> Fatty-Acid-Ld-Pc-Pool + 1-Acylglycerol-Ld-Pc-Pool  (cytosol)
   Genes: PNPLA4 or LIPE or PNPLA3 or LIPG or AADAC or DAGLA or DAGLB or PNLIPRP2 or LIPC or CEL or PNLIP or PNPLA2 or LIPF or PNLIPRP1 or PNLIPRP3
   Evidence: PMID 11812220, 15224187

208. Acylglycerol Kinase, EC 2.7.1.94
   ATP + 1-Acylglycerol-Ld-Pc-Pool -> H+ + ADP + 1-Acylglycerol-3P-Ld-Pc-Pool  (cytosol)
   Genes: AGK

209. 1-Acylglycerol-3-Phosphate O-Acyltransferase, EC 2.3.1.51
   Acyl Coenzyme A-Ld-Pc-Pool + 1-Acylglycerol-3P-Ld-Pc-Pool -> CoA + Phosphatidate-Ld-Pc-Pool  (cytosol)
   Genes: ABHD5 or AGPAT4 or MBOAT2 or AGPAT5 or AGPAT3 or AGPAT2 or MBOAT1 or LCLAT1 or AGPAT1 or AGPAT1 or AGPAT1 or AGPAT1 or AGPAT1 or AGPAT1 or AGPAT1
   Evidence: PMID 16620771

210. Acylglycerol Lipase, EC 3.1.1.23
   H2O + 1-Acylglycerol-Ld-Pc-Pool -> Glycerol + Fatty-Acid-Ld-Pc-Pool  (cytosol)
   Genes: MGLL or ABHD12 or ABHD6
   Evidence: PMID 15272052, 8526865, 889853, 9341166

211. Lysophospholipase, EC 3.1.1.5
   H2O + H+ + 1-Acyl-Sn-Glycero-3-Phosphoethanolamine -> Fatty-Acid-Ld-Pe-Pool + Sn-Glycerol-3-Pe  (cytosol)
   Genes: LYPLA2 or PNPLA6 or PLA2G15 or LGALS13 or CLC or PLA2G4A or LYPLA1 or PNPLA7 or PNPLA8 or PLB1 or ASPG or CLCF1

212. Sn-Glycero-3-Phosphoethanolamine Glycerophosphohydrolase, EC 3.1.4.2
   H2O + Sn-Glycerol-3-Pe -> H+ + Ethanolamine + Glycerol 3-Phosphate  (cytosol)
   Genes: GPCPD1
   KEGG R01470

213. Triacylglycerol Lipase, EC 3.1.1.3
   H2O + 1,2-Diacylglycerol-Ld-Pe-Pool -> Fatty-Acid-Ld-Pe-Pool + 1-Acylglycerol-Ld-Pe-Pool  (cytosol)
   Genes: PNPLA4 or LIPE or PNPLA3 or LIPG or AADAC or DAGLA or DAGLB or PNLIPRP2 or LIPC or CEL or PNLIP or PNPLA2 or LIPF or PNLIPRP1 or PNLIPRP3
   Evidence: PMID 11812220, 15224187

214. Acylglycerol Kinase, EC 2.7.1.94
   ATP + 1-Acylglycerol-Ld-Pe-Pool -> H+ + ADP + 1-Acylglycerol-3P-Ld-Pe-Pool  (cytosol)
   Genes: AGK

215. 1-Acylglycerol-3-Phosphate O-Acyltransferase, EC 2.3.1.51
   Acyl Coenzyme A-Ld-Pe-Pool + 1-Acylglycerol-3P-Ld-Pe-Pool -> CoA + Phosphatidate-Ld-Pe-Pool  (cytosol)
   Genes: ABHD5 or AGPAT4 or MBOAT2 or AGPAT5 or AGPAT3 or AGPAT2 or MBOAT1 or LCLAT1 or AGPAT1 or AGPAT1 or AGPAT1 or AGPAT1 or AGPAT1 or AGPAT1 or AGPAT1
   Evidence: PMID 16620771

216. Acylglycerol Lipase, EC 3.1.1.23
   H2O + 1-Acylglycerol-Ld-Pe-Pool -> Glycerol + Fatty-Acid-Ld-Pe-Pool  (cytosol)
   Genes: MGLL or ABHD12 or ABHD6
   Evidence: PMID 15272052, 8526865, 889853, 9341166

217. Ethanolaminephosphotransferase, EC 2.7.8.1
   Cytidine-5'-Diphosphate-Ethanolamine + 1,2-Diacylglycerol-Ld-Ps-Pool -> H+ + Cytidine 5'-Monophosphate + Pe-Ps-Ld-Pool  (cytosol)
   Genes: CEPT1 or SELENOI
   Evidence: PMID 17132865

218. Phosphatidylserine Decarboxylase, EC 4.1.1.65
   CO2 + Pe-Ps-Ld-Pool -> H+ + Phosphatidylserine  (cytosol)
   Genes: PISD
   Evidence: PMID 15052332, 6859873, 9211308

219. Psdm_Hsc, EC 3.2.1.18
   H+ + Phosphatidylserine -> CO2 + Phosphatidylethanolamine  (cytosol)
   Evidence: PMID 22041191
   Note: taken from adipocyte model

220. CDPethanolamine:1-Alkyl-2-Acylglycerol Ethanolaminephosphotransferase, EC 2.7.8.1
   1-Alkyl 2-Acylglycerol + Cytidine-5'-Diphosphate-Ethanolamine -> Cytidine 5'-Monophosphate + 1-Alkyl 2-Acylglycerol 3-Phosphoethanolamine  (cytosol)
   Genes: CEPT1 or SELENOI
   KEGG R06364

221. Diacylglycerol Cholinephosphotransferase, EC 2.7.8.2
   Cytidine-5'-Diphosphatecholine + 1,2-Diacylglycerol-Bile-Pc-Pool -> Cytidine 5'-Monophosphate + Bile-Pc-Pool  (cytosol)
   Genes: CHPT1 or CEPT1
   Evidence: PMID 3029085, 6295501

222. Ethanolamine-Phosphate Phospho-Lyase (Deaminating), EC 4.2.3.2
   H2O + Ethanolamine Phosphate -> Ammonium + Orthophosphate + Acetaldehyde  (cytosol)
   Genes: ETNPPL
   Evidence: PMID 5498429

223. Sphinganine-1-Phosphate Pamlmitaldehyde-Lyase Sphingolipid Metabolism, EC 4.1.2.27
   Ethanolamine Phosphate + Hexadecanal -> (2S,3R)-2-Azaniumyl-3-Hydroxyoctadecyl Phosphate  (cytosol)
   Genes: SGPL1
   Evidence: PMID 11018465, 2061324, 5432798

224. Phosphatidylinositol 4-Kinase, EC 2.7.1.67
   ATP + 1-Phosphatidyl-1D-Myo-Inositol -> H+ + ADP + 1-Phosphatidyl-1D-Myo-Inositol 4-Phosphate  (cytosol)
   Genes: PI4KB or PI4K2A or PI4KA
   Evidence: PMID 12324459, 164238, 8662589

225. Phosphatidylinositol 4-Phosphate 5-Kinase, EC 2.7.1.68
   ATP + 1-Phosphatidyl-1D-Myo-Inositol 4-Phosphate -> H+ + ADP + Phosphatidylinositol 4,5-Bisphosphate  (cytosol)
   Genes: PIKFYVE or PIP4K2B or PIKFYVE or PIP4K2C or PIP5K1A or PIP5K1C or PIP5K1B or PIP4K2B or PIP4K2A or PIKFYVE
   Evidence: PMID 164238, 7852364, 8841185, 8955136
   Note: Notice that contrary to some standards in texts, KEGG, etc, the Rtotal group accounts for the whole fatty acyl CoA (so the CHO only accounts for the core backbone), manner in which Rtotal was produced accounts for O and H balances. Formation of the Rtotal group (rxn flux)accounted for mass balance for CoA NJ changed EC from 2.7.1.149 (pail5p) to 2.7.1.68 (pail4p) - NCD

226. Formation of 1-Palmitoylglycerophosphoinositol by Phospholipase A2, EC 3.1.1.4
   H2O + 1-Phosphatidyl-1D-Myo-Inositol -> H+ + R Total 2 Position + 1-Palmitoylglycerophosphoinositol  (cytosol)
   Genes: PLA2G6 or PLA2G2A or PLA2G6 or PLA2G3 or PLA2G4A or PLA2G12A or PLA2G5 or PLA2G2F or PLA2G4B or PLA2G4E
   Evidence: PMID 1464738
   Note: Phosphatidylinositol hydrolysis by phospholipase A2 and C activities in human peripheral blood neutrophils.

227. Formation of 1-Arachidonoylglycerophosphoinositol by Phospholipase A2, EC 3.1.1.4
   H2O + 1-Phosphatidyl-1D-Myo-Inositol -> H+ + R Total 2 Position + 1-Arachidonoylglycerophosphoinositol  (cytosol)
   Genes: PLA2G6 or PLA2G2A or PLA2G6 or PLA2G3 or PLA2G4A or PLA2G12A or PLA2G5 or PLA2G2F or PLA2G4B or PLA2G4E
   Evidence: PMID 1464738
   Note: Phosphatidylinositol hydrolysis by phospholipase A2 and C activities in human peripheral blood neutrophils.

228. Acyl Coenzyme A:1-Alkyl-Sn-Glycero-3-Phosphocholine O-Acyltransferase, EC 2.3.1.23
   1-Alkyl 2-Lysoglycerol 3-Phosphocholine + Acyl Coenzyme A-Ld-Tg2-Pool -> CoA + 1-Alkyl 2-Acylglycerol 3-Phosphocholine  (cytosol)
   Genes: LPCAT2 or LPCAT3 or LPCAT1 or LPCAT4
   KEGG R03438

229. Phospholipase A2, EC 3.1.1.4
   H2O + 1-Alkyl 2-Acylglycerol 3-Phosphocholine -> 1-Alkyl 2-Lysoglycerol 3-Phosphocholine + Fatty-Acid-Ld-Tg2-Pool  (cytosol)
   Genes: PLA2G10 or PLA2G3 or PLA2G4C or PLA2G4A or PLA2G2D or PLA2G12A or PLA2G5 or PLA2G12B or PLA2G2F or PLA2G4D or PLB1 or PLA2G4F or JMJD7-PLA2G4B or PLA2G1B or PLAAT3 or PLA2G6 or PLA2G2C or PLA2G4E or PLA2G2A or PLA2G2E or PLA2G4B
   KEGG R07387

230. Alcohol Dehydrogenase (NADP+), EC 1.1.1.2
   H+ + NADPH + O-Alkylglycerone Phosphate -> NADP+ + 1-Alkyl-Sn-Glycerol 3-Phosphate  (cytosol)
   Genes: AKR1A1
   Evidence: PMID 3615425

231. Alkylglycerone Phosphate Synthase, EC 2.5.1.26
   Acyl-Dihydroxyacetone Phosphate + Hydroxy Alkyl Chain -> H+ + 1-Alkyldihydroxyacetone Phosphate + R Total  (peroxisome)
   Genes: AGPS

232. Choline O-Acetyltransferase, EC 2.3.1.6
   Acetyl Coenzyme A + Choline <-> Acetylcholine + CoA  (nucleus)
   Genes: CHAT or CHAT or CHAT or CHAT
   Evidence: PMID 10861222

233. Diacylglycerol Phosphate Kinase (Homo Sapiens), EC 2.7.1.107
   ATP + Diglyceride <-> H+ + ADP + Phosphatidate  (nucleus)
   Genes: DGKZ or DGKI

234. Glycerol Kinase, EC 2.7.1.30
   ATP + Glycerol -> H+ + ADP + Glycerol 3-Phosphate  (mitochondrion)
   Genes: GK or GK2 or GK or GK3
   Evidence: PMID 7987308

235. Mitochondrial Glycerol-3-Phosphate-Dehydrogenase
   NAD+ + Glycerol 3-Phosphate -> H+ + NADH + Dihydroxyacetone Phosphate  (mitochondrion)
   Evidence: PMID 8549872
   Note: present in muscle. Glyceraldegyde-3-phosphate dehydrogenase in mitochondrial detected in skeletal muscle.

236. Glycerol-3-Phosphate 1-O-Acyltransferase, EC 2.3.1.15
   Glycerol 3-Phosphate + Acyl Coenzyme A-Cl-Pool -> CoA + 1-Acylglycerol-3P-Cl-Pool  (mitochondrion)
   Genes: GPAM or GPAT3 or GPAT4 or GPAT2
   Evidence: PMID 12573444, 17170135, 17389595

237. 1-Acylglycerol-3-Phosphate O-Acyltransferase, EC 2.3.1.51
   Acyl Coenzyme A-Cl-Pool + 1-Acylglycerol-3P-Cl-Pool -> CoA + Phosphatidate-Cl-Pool  (mitochondrion)
   Genes: ABHD5 or AGPAT4 or MBOAT2 or AGPAT5 or AGPAT3 or AGPAT2 or MBOAT1 or LCLAT1 or AGPAT1 or AGPAT1 or AGPAT1 or AGPAT1 or AGPAT1 or AGPAT1 or AGPAT1
   Evidence: PMID 16620771

238. Phosphatidate Cytidylyltransferase, EC 2.7.7.41
   H+ + Cytidine-5'-Triphosphate + Phosphatidate-Cl-Pool -> Diphosphate + Cytidine-5'-Diphosphate-Diacylglycerol-Cl-Pool  (mitochondrion)
   Genes: CDS2 or CDS1
   Evidence: PMID 1330695, 9115637

239. CDP-Diacylglycerol-Glycerol-3-Phosphate 3-Phosphatidyltransferase, EC 2.7.8.5
   Cytidine-5'-Diphosphate-Diacylglycerol + Glycerol 3-Phosphate -> H+ + Cytidine 5'-Monophosphate + Phosphatidyl Glycerol Phosphate  (mitochondrion)
   Genes: PGS1
   Evidence: PMID 10799718, 12531542, 566612

240. Transport of Phosphatidyl Glycerol Phosphate, Mitochondrial, EC 3.2.1.18
   H2O + Phosphatidyl Glycerol Phosphate -> Orthophosphate + Phosphatidylglycerol  (mitochondrion)
   Evidence: PMID 22041191
   Note: taken from adipocyte model

241. CDP-Diacylglycerol:Phosphatidylglycerol 3-Phosphatidyltransferase, EC 2.7.8.-
   Cytidine-5'-Diphosphate-Diacylglycerol + Phosphatidylglycerol -> H+ + Cytidine 5'-Monophosphate + Cardiolipin  (mitochondrion)
   Genes: CRLS1
   Evidence: PMID 10799718, 12531542, 1550861, 566612, 7833797
   KEGG R02030

Subsystem: Glycerophospholipid metabolism